Review on the role of cyclin dependent kinases in cancers
A review on the role of cyclin dependent kinases in cancers. Soudeh Ghafouri-Fard, et al. Cancer Cell Int. 2022;22:325. PMC9583502, F2

A schematic illustration of the role of STAT3 signaling cascade in regulating CDK1 and CDK2 in lung cancer. Accumulating evidence has illustrated that CDK1/GP130/STAT3 signaling could promote lung cancer tumorigenesis. It has been reported that Iron-dependent CDK1 activity could phosphorylate 4E-BP1, which in turn elevates STAT3 signaling pathway via upregulation of GP130 []. Moreover, another research has revealed that PROS could downregulate VEGF induced proliferation, migration, and tube formation in non-small lung cancer cells and inhibits angiogenesis in chorioallantoic membrane assay through attenuating phosphorylation of VEGFR2, Src, and STAT3, thereby inducing sub G1 accumulation, S phase arrest []

Possible Homo sapiens genes, matched automatically to the figure's text: STAT3, VASP, CDK2, HIF1A, MMP2, ICAM1, MEI1, ARHGAP24, MT-CO2, SMYD2, HDAC6
Possible Mus musculus genes, matched automatically to the figure's text: Stat3, Vasp, Cdk2, Hif1a, Mmp2, Icam1, Bc1, Mei1, Arhgap24, mt-Co2, Smyd2, Hdac6
